Ligands:
Approved drug: romosozumab (antibody, binding, selective; pKd 11.2-12.2; human)
setrusumab (antibody, binding, selective; human)

Target: sclerostin